proline betaine degradation II (MetaCyc pathway; reactions matched in BKMS-react)

-  (EC 2.1.1.ia): L-proline betaine + [Co(I) quaternary-amine-specific corrinoid protein] + H+ = [methyl-Co(III) quaternary-amine-specific corrinoid protein] + N-methyl-L-proline
   note: natural substrates, protein
   ids: MetaCyc RXN-21062
-  (EC 2.1.1.ic): [methyl-Co(III) quaternary-amine-specific corrinoid protein] + tetrahydrofolate = 5-methyltetrahydrofolate + [Co(I) quaternary-amine-specific corrinoid protein] + H+
   note: natural substrates, protein
   ids: MetaCyc RXN-21063
Gene names in square brackets are Swiss-Prot proteins with that EC number.